iCBG21FR (BioModels MODEL2102050001): G cgb00730
Organism: Corynebacterium glutamicum ATCC 13032
33 reactions and 21 genes.

1. Adenylate kinase (ADK1), EC 2.7.4.3
   ATP + AMP <-> 2 ADP  (cytosol)
   Genes: lcl_NC_006958_1_prot_WP_003854403_1_537

2. Adenylate kinase (Inorganic triphosphate) (ADK2), EC 2.7.4.3
   Inorganic triphosphate + AMP <-> ADP + Diphosphate  (cytosol)
   Genes: lcl_NC_006958_1_prot_WP_003854403_1_537

3. Adentylate kinase (GTP) (ADK3), EC 2.7.4.4, 2.7.4.10
   GTP + AMP <-> GDP + ADP  (cytosol)
   Genes: lcl_NC_006958_1_prot_WP_003854403_1_537

4. Adentylate kinase (ITP) (ADK4)
   ITP + AMP <-> ADP + IDP  (cytosol)
   Genes: lcl_NC_006958_1_prot_WP_003854403_1_537

5. 4 amino 5 hydroxymethyl 2 methylpyrimidine synthetase (AHMMPS)
   5-amino-1-(5-phospho-D-ribosyl)imidazole + 2 H+ -> 4-Amino-5-hydroxymethyl-2-methylpyrimidine + Glycolaldehyde + Phosphate  (cytosol)
   Genes: lcl_NC_006958_1_prot_WP_011014273_1_1265

6. Hydroxymethylpyrimidine kinase (ATP) (HMPK1), EC 2.7.1.49
   4-Amino-5-hydroxymethyl-2-methylpyrimidine + ATP -> 4-Amino-2-methyl-5-phosphomethylpyrimidine + H+ + ADP  (cytosol)
   Genes: lcl_NC_006958_1_prot_WP_011013969_1_886 or lcl_NC_006958_1_prot_WP_011014382_1_1422 or lcl_NC_006958_1_prot_WP_011015616_1_2941

7. Phosphomethylpyrimidine kinase (PMPK), EC 2.7.4.7
   4-Amino-2-methyl-5-phosphomethylpyrimidine + ATP -> ADP + 2-Methyl-4-amino-5-hydroxymethylpyrimidine diphosphate  (cytosol)
   Genes: lcl_NC_006958_1_prot_WP_011014382_1_1422 or lcl_NC_006958_1_prot_WP_011015616_1_2941

8. Thiamine-phosphate diphosphorylase (TMPPP), EC 2.5.1.3
   4-Methyl-5-(2-phosphoethyl)-thiazole + H+ + 2-Methyl-4-amino-5-hydroxymethylpyrimidine diphosphate -> Thiamin monophosphate + Diphosphate  (cytosol)
   Genes: lcl_NC_006958_1_prot_WP_011014382_1_1422 or lcl_NC_006958_1_prot_WP_011014839_1_1934

9. Thiamine-phosphate kinase (TMPK), EC 2.7.4.16
   ATP + Thiamin monophosphate -> Thiamine diphosphate + ADP  (cytosol)
   Genes: lcl_NC_006958_1_prot_WP_011014287_1_1280

10. Hydroxymethylpyrimidine kinase (CTP) (HMPK2)
   4-Amino-5-hydroxymethyl-2-methylpyrimidine + CTP -> 4-Amino-2-methyl-5-phosphomethylpyrimidine + H+ + CDP  (cytosol)
   Genes: lcl_NC_006958_1_prot_WP_011014382_1_1422

11. Hydroxymethylpyrimidine kinase (UTP) (HMPK3)
   UTP + 4-Amino-5-hydroxymethyl-2-methylpyrimidine -> 4-Amino-2-methyl-5-phosphomethylpyrimidine + H+ + UDP  (cytosol)
   Genes: lcl_NC_006958_1_prot_WP_011014382_1_1422

12. Hydroxymethylpyrimidine kinase (GTP) (HMPK4)
   GTP + 4-Amino-5-hydroxymethyl-2-methylpyrimidine -> GDP + H+ + 4-Amino-2-methyl-5-phosphomethylpyrimidine  (cytosol)
   Genes: lcl_NC_006958_1_prot_WP_011014382_1_1422

13. 4 amino 5 hydroxymethyl 2 methylpyrimidine synthetase (AHMMPS_1)
   H2O + 5-amino-1-(5-phospho-D-ribosyl)imidazole -> 0.5 O2 + 4-Amino-5-hydroxymethyl-2-methylpyrimidine + Glycolaldehyde + Phosphate  (cytosol)
   Genes: lcl_NC_006958_1_prot_WP_011014273_1_1265

14. Alkaline phosphatase  Dihydroneopterin (AKP1), EC 3.1.3.1
   2-Amino-4-hydroxy-6-(erythro-1,2,3-trihydroxypropyl)dihydropteridine triphosphate + 3 H2O -> Dihydroneopterin + 2 H+ + 3 Phosphate  (cytosol)
   Genes: lcl_NC_006958_1_prot_WP_011015136_1_2334

15. Alkaline phosphatase (ALKP), EC 3.1.3.1, 3.1.3.2, 3.1.3.-
   Dihydroxyacetone phosphate + H2O -> Dihydroxyacetone + Phosphate  (cytosol)
   Genes: lcl_NC_006958_1_prot_WP_011015136_1_2334

16. 4-amino-2-methyl-5-phosphomethylpyrimidine synthetase (AMPMS)
   5-amino-1-(5-phospho-D-ribosyl)imidazole + H2O -> 4-Amino-2-methyl-5-phosphomethylpyrimidine + 4 H+ + 2 Formate  (cytosol)
   Genes: lcl_NC_006958_1_prot_WP_011014273_1_1265

17. 4-amino-2-methyl-5-phosphomethylpyrimidine synthetase (AMPMS2)
   NAD+ + H2O + 5-amino-1-(5-phospho-D-ribosyl)imidazole -> NADH + 4-Amino-2-methyl-5-phosphomethylpyrimidine + 3 H+ + 2 Formate  (cytosol)
   Genes: lcl_NC_006958_1_prot_WP_011014273_1_1265

18. Cysteine desulfurase (CYSDSF)
   L-Cysteine -> L-Alanine + Sulfur  (cytosol)
   Genes: lcl_NC_006958_1_prot_WP_011014220_1_1196

19. 1-deoxy-D-xylulose 5-phosphate synthase (DXPS), EC 2.2.1.7
   Glyceraldehyde 3-phosphate + Pyruvate + H+ -> 1-deoxy-D-xylulose 5-phosphate + CO2  (cytosol)
   Genes: lcl_NC_006958_1_prot_WP_011014741_1_1801

20. Thiazole phosphate synthesis (THZPSN)
   ATP + 1-deoxy-D-xylulose 5-phosphate + L-Cysteine + L-Tyrosine -> 4-Methyl-5-(2-phosphoethyl)-thiazole + 4-Hydroxy-benzyl alcohol + AMP + L-Alanine + H2O + CO2 + H+ + Diphosphate  (cytosol)
   Genes: lcl_NC_006958_1_prot_WP_003857586_1_1936 or lcl_NC_006958_1_prot_WP_003857587_1_1937 or lcl_NC_006958_1_prot_WP_003861894_1_1935 or (lcl_NC_006958_1_prot_WP_003857948_1_2411 and lcl_NC_006958_1_prot_WP_011014241_1_1228)

21. FAD reductase (FADRx), EC 1.5.1.37, 1.5.1.36, 1.5.1.45
   NADH + H+ + FAD -> FADH2 + NAD+  (cytosol)
   Genes: lcl_NC_006958_1_prot_WP_011014383_1_1423

22. Hydroxyethylthiazole kinase (HETZK), EC 2.7.1.50
   ATP + 4-Methyl-5-(2-hydroxyethyl)-thiazole -> 4-Methyl-5-(2-phosphoethyl)-thiazole + ADP + H+  (cytosol)
   Genes: lcl_NC_006958_1_prot_WP_011014383_1_1423

23. 4 hydroxyphenylacetate 3 monooxygenase nadh (HPA3MO), EC 1.14.14.9
   NADH + O2 + H+ + 4-Hydroxyphenylacetate -> H2O + 3-4-Dihydroxyphenylacetate + NAD+  (cytosol)
   Genes: lcl_NC_006958_1_prot_WP_011014383_1_1423

24. Nucleoside-triphosphatase (ATP) (NTP1), EC 3.6.4.13, 3.6.3.44, 3.6.4.12, 3.6.3.43, 3.6.4.11, 3.6.3.42, 3.6.4.10, 3.6.3.49, 3.6.3.48, 3.6.3.47, 3.6.3.46, 3.6.3.52, 3.6.3.51, 3.6.3.50, 3.6.3.12, 3.6.4.1, 3.6.3.11, 3.6.4.2, 3.6.3.10, 3.6.3.54, 3.6.4.3, 3.6.3.53, 3.6.4.4, 3.6.3.16, 3.6.4.5, 3.6.3.15, 3.6.4.6, 3.6.3.14, 3.6.4.7, 3.6.4.8, 3.6.4.9, 3.6.3.19, 3.6.3.18, 3.6.3.17, 3.6.3.23, 3.6.3.22, 3.6.3.21, 3.6.3.20, 3.6.3.27, 3.6.3.26, 3.6.3.25, 3.6.3.24, 3.6.3.29, 3.6.3.28, 3.6.3.30, 3.6.3.2, 3.6.3.34, 3.6.1.5, 3.6.3.3, 3.6.3.33, 3.6.3.32, 3.6.3.4, 3.6.3.31, 3.6.3.5, 3.6.1.8, 3.6.3.38, 3.6.3.6, 3.6.3.37, 3.6.3.7, 3.6.3.36, 3.6.3.8, 3.6.3.35, 3.6.3.9, 3.6.1.15, 3.6.3.39, 3.6.3.41, 3.6.3.40, 3.6.1.3, 3.6.3.1
   ATP + H2O -> H+ + ADP + Phosphate  (cytosol)
   Genes: lcl_NC_006958_1_prot_WP_003860004_1_1456 or lcl_NC_006958_1_prot_WP_003863555_1_738 or lcl_NC_006958_1_prot_WP_011015390_1_2673

25. Nucleoside-triphosphatase (ITP) (NTP10), EC 3.6.1.5, 3.6.1.-
   ITP + H2O -> H+ + IDP + Phosphate  (cytosol)
   Genes: lcl_NC_006958_1_prot_WP_003863555_1_738

26. Nucleoside-triphosphatase (GTP) (NTP3), EC 3.6.1.5, 3.6.5.1, 3.6.5.2, 3.6.5.3, 3.6.5.4, 3.6.5.5, 3.6.5.6, 3.6.1.15
   GTP + H2O -> GDP + H+ + Phosphate  (cytosol)
   Genes: lcl_NC_006958_1_prot_WP_003863555_1_738

27. Nucleoside-triphosphatase (CTP) (NTP5), EC 3.6.1.5, 3.6.1.15
   H2O + CTP -> Phosphate + H+ + CDP  (cytosol)
   Genes: lcl_NC_006958_1_prot_WP_003863555_1_738

28. ISC [2Fe-2S] regeneration (I2FE2SR)
   [2Fe-1S] desulfurated iron-sulfur cluster + IscU scaffold protein + IscS with bound sulfur -> IscU with bound [2Fe-2S] cluster + 4 H+ + IscS sulfur acceptor protein  (cytosol)
   Genes: lcl_NC_006958_1_prot_WP_011014094_1_1034 or lcl_NC_006958_1_prot_WP_011014220_1_1196

29. ISC Cysteine desulfuration (ICYSDS)
   L-Cysteine + IscS sulfur acceptor protein -> L-Alanine + IscS with bound sulfur  (cytosol)
   Genes: lcl_NC_006958_1_prot_WP_011014094_1_1034 or lcl_NC_006958_1_prot_WP_011014220_1_1196

30. ISC [2Fe-2S] Synthesis II (I2FE2SS2)
   IscU with bound [2Fe-2S] cluster + 2 Fe2+ + 2 IscS with bound sulfur + FADH2 -> 2 IscS sulfur acceptor protein + IscU with two bound [2Fe-2S] clusters + 6 H+ + FAD  (cytosol)
   Genes: lcl_NC_006958_1_prot_WP_011014094_1_1034 or lcl_NC_006958_1_prot_WP_011014220_1_1196

31. ISC [4Fe-4S] Reduction (I4FE4SR)
   IscU with two bound [2Fe-2S] clusters + 2 H+ + FADH2 -> FAD + IscU with bound [4Fe-4S] cluster  (cytosol)
   Genes: lcl_NC_006958_1_prot_WP_011014094_1_1034 or lcl_NC_006958_1_prot_WP_011014220_1_1196

32. ISC [4Fe-4S] Transfer (I4FE4ST)
   4 H+ + IscU with bound [4Fe-4S] cluster -> [4Fe-4S] iron-sulfur cluster + IscU scaffold protein  (cytosol)
   Genes: lcl_NC_006958_1_prot_WP_003856623_1_2089 or lcl_NC_006958_1_prot_WP_011014094_1_1034 or lcl_NC_006958_1_prot_WP_011014220_1_1196

33. ISC [2Fe-2S] Transfer (I2FE2ST)
   IscU with bound [2Fe-2S] cluster + 4 H+ -> [2Fe-2S] iron-sulfur cluster + IscU scaffold protein  (cytosol)
   Genes: lcl_NC_006958_1_prot_WP_003856623_1_2089 or lcl_NC_006958_1_prot_WP_011014094_1_1034 or lcl_NC_006958_1_prot_WP_011014220_1_1196

Genes: lcl_NC_006958_1_prot_WP_003854403_1_537, lcl_NC_006958_1_prot_WP_011014273_1_1265, lcl_NC_006958_1_prot_WP_011015136_1_2334, lcl_NC_006958_1_prot_WP_011014220_1_1196, lcl_NC_006958_1_prot_WP_011014741_1_1801, lcl_NC_006958_1_prot_WP_011014383_1_1423, lcl_NC_006958_1_prot_WP_011013969_1_886, lcl_NC_006958_1_prot_WP_011014382_1_1422, lcl_NC_006958_1_prot_WP_011015616_1_2941, lcl_NC_006958_1_prot_WP_011014094_1_1034, lcl_NC_006958_1_prot_WP_003856623_1_2089, lcl_NC_006958_1_prot_WP_003860004_1_1456, lcl_NC_006958_1_prot_WP_003863555_1_738, lcl_NC_006958_1_prot_WP_011015390_1_2673, lcl_NC_006958_1_prot_WP_003857586_1_1936, lcl_NC_006958_1_prot_WP_003857587_1_1937, lcl_NC_006958_1_prot_WP_003861894_1_1935, lcl_NC_006958_1_prot_WP_003857948_1_2411, lcl_NC_006958_1_prot_WP_011014241_1_1228, lcl_NC_006958_1_prot_WP_011014287_1_1280, lcl_NC_006958_1_prot_WP_011014839_1_1934